Pathway figure: Engineering Salidroside Biosynthetic Pathway in Hairy Root Cultures of Rhodiola crenulata Based on Metabolic Characterization of Tyrosine Decarboxylase
Paper: Engineering Salidroside Biosynthetic Pathway in Hairy Root Cultures of Rhodiola crenulata Based on Metabolic Characterization of Tyrosine Decarboxylase. Xiaozhong Lan, et al. PLoS One. 2013;8(10):e75459. PMC3790822, F1

Caption: The arrows indicated the cloned genes and the dashed arrows showed the unidentified genes; the background photo was flowering Rhodiola crenulata. TYDC: tyrosine decarboxylase; UDPGT: UDP-glucosyltransferase.
